Organism: Xylella fastidiosa (strain Temecula1 / ATCC 700964)

Sub-pathway: (S)-malate from fumarate
Step 1 of 1: Fumarate hydratase class II, gene fumC (PD_0763), UniProt Q87DC2, EC 4.2.1.2
  (S)-malate = fumarate + H2O [RHEA:12460]
  Location: Cytoplasm
  Function: Involved in the TCA cycle. Catalyzes the stereospecific interconversion of fumarate to L-malate.
  Evidence for the pathway: by sequence model

Sub-pathway: oxaloacetate from (S)-malate (quinone route)
Step 1 of 1: Probable malate:quinone oxidoreductase, gene mqo (PD_1752), UniProt Q87AS0, EC 1.1.5.4
  (S)-malate + a quinone = a quinol + oxaloacetate [RHEA:46012]
  Cofactors: FAD
  Evidence for the pathway: by sequence model

Sub-pathway: succinate from succinyl-CoA (ligase route)
Step 1 of 1: Succinate--CoA ligase [ADP-forming] subunit beta, gene sucC (PD_1930), UniProt Q87A98, EC 6.2.1.5
  succinyl-CoA + ADP + phosphate => succinate + ATP + CoA [RHEA:17661]
  succinyl-CoA + GDP + phosphate => GTP + succinate + CoA [RHEA:22120]
  Cofactors: Mg(2+)
  Evidence for the pathway: by sequence model

Pathway: tricarboxylic acid cycle (carbohydrate metabolism) in Xylella fastidiosa (strain Temecula1 / ATCC 700964).
